RHEA:39323: (7Z,10Z,13Z,16Z)-3-oxodocosatetraenoyl-CoA + NADPH + H(+) = (3R)-hydroxy-(7Z,10Z,13Z,16Z)-docosatetraenoyl-CoA + NADP(+)

Participants:
- (7Z,10Z,13Z,16Z)-3-oxodocosatetraenoyl-CoA [(7Z,10Z,13Z,16Z)-3-oxodocosatetraenoyl-CoA(4−)]: CHEBI:73852; formula C43H64N7O18P3S, charge -4; SMILES CCCCC/C=C\C/C=C\C/C=C\C/C=C\CCCC(=O)CC(=O)SCCNC(=O)CCNC(=O)[C@H](O)C(C)(C)COP(=O)([O-])OP(=O)([O-])OC[C@H]1O[C@@H](n2cnc3c(N)ncnc32)[C@H](O)[C@@H]1OP(=O)([O-])[O-]
- NADPH [NADPH(4−)]: CHEBI:57783; formula C21H26N7O17P3, charge -4; SMILES NC(=O)C1=CN([C@@H]2O[C@H](COP(=O)([O-])OP(=O)([O-])OC[C@H]3O[C@@H](n4cnc5c(N)ncnc54)[C@H](OP(=O)([O-])[O-])[C@@H]3O)[C@@H](O)[C@H]2O)C=CC1
- H(+) [hydron]: CHEBI:15378; formula H, charge 1; SMILES [H+]
- (3R)-hydroxy-(7Z,10Z,13Z,16Z)-docosatetraenoyl-CoA [(3R,7Z,10Z,13Z,16Z)-3-hydroxydocosatetraenoyl-CoA(4−)]: CHEBI:76415; formula C43H66N7O18P3S, charge -4; SMILES CCCCC/C=C\C/C=C\C/C=C\C/C=C\CCC[C@@H](O)CC(=O)SCCNC(=O)CCNC(=O)[C@H](O)C(C)(C)COP(=O)([O-])OP(=O)([O-])OC[C@H]1O[C@@H](n2cnc3c(N)ncnc32)[C@H](O)[C@@H]1OP(=O)([O-])[O-]
- NADP(+) [NADP(3−)]: CHEBI:58349; formula C21H25N7O17P3, charge -3; SMILES NC(=O)c1ccc[n+]([C@@H]2O[C@H](COP(=O)([O-])OP(=O)([O-])OC[C@H]3O[C@@H](n4cnc5c(N)ncnc54)[C@H](OP(=O)([O-])[O-])[C@@H]3O)[C@@H](O)[C@H]2O)c1
Reaction SMILES (left to right): CCCCC/C=C\C/C=C\C/C=C\C/C=C\CCCC(=O)CC(=O)SCCNC(=O)CCNC(=O)[C@H](O)C(C)(C)COP(=O)([O-])OP(=O)([O-])OC[C@H]1O[C@@H](N2C=NC3=C2N=CN=C3N)[C@H](O)[C@@H]1OP(=O)([O-])[O-].NC(=O)C1=CN([C@@H]2O[C@H](COP(=O)([O-])OP(=O)([O-])OC[C@H]3O[C@@H](N4C=NC5=C4N=CN=C5N)[C@H](OP(=O)([O-])[O-])[C@@H]3O)[C@@H](O)[C@H]2O)C=CC1.[H+]>>CCCCC/C=C\C/C=C\C/C=C\C/C=C\CCC[C@@H](O)CC(=O)SCCNC(=O)CCNC(=O)[C@H](O)C(C)(C)COP(=O)([O-])OP(=O)([O-])OC[C@H]1O[C@@H](N2C=NC3=C2N=CN=C3N)[C@H](O)[C@@H]1OP(=O)([O-])[O-].NC(=O)C1=CC=C[N+]([C@@H]2O[C@H](COP(=O)([O-])OP(=O)([O-])OC[C@H]3O[C@@H](N4C=NC5=C4N=CN=C5N)[C@H](OP(=O)([O-])[O-])[C@@H]3O)[C@@H](O)[C@H]2O)=C1
Status: approved, chemically balanced.
Gene Ontology function: GO:0018454 acetoacetyl-CoA reductase activity
Specific form of: a long-chain (3R)-hydroxyacyl-CoA + NADP(+) = a long-chain 3-oxo-fatty acyl-CoA + NADPH + H(+) (RHEA:87639)

Enzymes curated in Swiss-Prot (7 proteins, 7 organisms):
- Homo sapiens (Human): HSD17B12, Very-long-chain 3-oxoacyl-CoA reductase (Q53GQ0; experimental; PMID:12482854)
- Anas platyrhynchos (Mallard) (Anas boschas): HSD17B12, Very-long-chain 3-oxoacyl-CoA reductase (O57314; by similarity)
- Bos taurus (Bovine): HSD17B12, Very-long-chain 3-oxoacyl-CoA reductase (Q5E9H7; by similarity)
- Macaca fascicularis (Crab-eating macaque) (Cynomolgus monkey): HSD17B12, Very-long-chain 3-oxoacyl-CoA reductase (Q4R5G7; by similarity)
- Mus musculus (Mouse): Hsd17b12, Very-long-chain 3-oxoacyl-CoA reductase (O70503; by similarity)
- Rattus norvegicus (Rat): Hsd17b12, Very-long-chain 3-oxoacyl-CoA reductase (Q6P7R8; by similarity)
- Xenopus tropicalis (Western clawed frog) (Silurana tropicalis): hsd17b12, Very-long-chain 3-oxoacyl-CoA reductase (Q28IU1; by similarity)

Literature: PMID:12482854
